RHEA:23544: flavonol-3-O-glycoside glucosyltransferase

Enzyme classification: EC 2.4.1.240, flavonol-3-O-glycoside glucosyltransferase
Equation: a flavonol 3-O-beta-D-glucosyl-(1->2)-beta-D-glucoside + UDP-alpha-D-glucose = a flavonol 3-O-beta-D-glucosyl-(1->2)-beta-D-glucosyl-(1->2)-beta-D-glucoside + UDP + H(+)
Participants:
- a flavonol 3-O-beta-D-glucosyl-(1->2)-beta-D-glucoside [flavonol 3-O-β-D-glucosyl-(1→2)-β-D-glucoside]: CHEBI:52142; formula C27H21O13R9, charge 0; SMILES *c1c(*)c(*)c(-c2oc3c(*)c(*)c(*)c(*)c3c(=O)c2O[C@@H]2O[C@H](CO)[C@@H](O)[C@H](O)[C@H]2O[C@@H]2O[C@H](CO)[C@@H](O)[C@H](O)[C@H]2O)c(*)c1*
- UDP-alpha-D-glucose [UDP-α-D-glucose(2−)]: CHEBI:58885; formula C15H22N2O17P2, charge -2; SMILES O=c1ccn([C@@H]2O[C@H](COP(=O)([O-])OP(=O)([O-])O[C@H]3O[C@H](CO)[C@@H](O)[C@H](O)[C@H]3O)[C@@H](O)[C@H]2O)c(=O)[nH]1
- a flavonol 3-O-beta-D-glucosyl-(1->2)-beta-D-glucosyl-(1->2)-beta-D-glucoside [flavonol 3-O-β-D-glucosyl-(1→2)-β-D-glucosyl-(1→2)-β-D-glucoside]: CHEBI:52143; formula C33H31O18R9, charge 0; SMILES *c1c(*)c(*)c(-c2oc3c(*)c(*)c(*)c(*)c3c(=O)c2O[C@@H]2O[C@H](CO)[C@@H](O)[C@H](O)[C@H]2O[C@@H]2O[C@H](CO)[C@@H](O)[C@H](O)[C@H]2O[C@@H]2O[C@H](CO)[C@@H](O)[C@H](O)[C@H]2O)c(*)c1*
- UDP [UDP(3−)]: CHEBI:58223; formula C9H11N2O12P2, charge -3; SMILES O=c1ccn([C@@H]2O[C@H](COP(=O)([O-])OP(=O)([O-])[O-])[C@@H](O)[C@H]2O)c(=O)[nH]1
- H(+) [hydron]: CHEBI:15378; formula H, charge 1; SMILES [H+]
Reaction SMILES (left to right): *C1=C(*)C(*)=C(C2=C(O[C@@H]3O[C@H](CO)[C@@H](O)[C@H](O)[C@H]3O[C@@H]3O[C@H](CO)[C@@H](O)[C@H](O)[C@H]3O)C(=O)C3=C(O2)/C(*)=C(*)\C(*)=C/3*)C(*)=C1*.O=C1C=CN([C@@H]2O[C@H](COP(=O)([O-])OP(=O)([O-])O[C@H]3O[C@H](CO)[C@@H](O)[C@H](O)[C@H]3O)[C@@H](O)[C@H]2O)C(=O)N1>>*C1=C(*)C(*)=C(C2=C(O[C@@H]3O[C@H](CO)[C@@H](O)[C@H](O)[C@H]3O[C@@H]3O[C@H](CO)[C@@H](O)[C@H](O)[C@H]3O[C@@H]3O[C@H](CO)[C@@H](O)[C@H](O)[C@H]3O)C(=O)C3=C(O2)/C(*)=C(*)\C(*)=C/3*)C(*)=C1*.O=C1C=CN([C@@H]2O[C@H](COP(=O)([O-])OP(=O)([O-])[O-])[C@@H](O)[C@H]2O)C(=O)N1.[H+]
Status: approved, chemically balanced.
Gene Ontology function: GO:0033839 flavonol-3-O-glycoside glucosyltransferase activity
Cross-references: MetaCyc 2.4.1.240-RXN; KEGG R07340

Literature: PMID:6462109
